MNXR110363: S-adenosyl-L-methionine:3,4-dihydroxy-trans-cinnamate 3-O-methyltransferase

Reaction: S-adenosyl-L-homocysteine + H(+) + (E)-sinapaldehyde = S-adenosyl-L-methionine + 5-Hydroxyconiferaldehyde
Mass and charge balanced.
Compounds:
- S-adenosyl-L-homocysteine (MNXM1102167; chebi:57856), C14H20N6O5S, charge 0, SMILES NC1=NC=NC2=C1N=CN2[C@@H]1O[C@H](CSCC[C@H]([NH3+])C(=O)[O-])[C@@H](O)[C@H]1O
- H(+) (MNXM1; mnx:PROTON), H, charge 1, SMILES [H+]
- (E)-sinapaldehyde (MNXM2283; chebi:27949), C11H12O4, charge 0, SMILES COC1=CC(/C=C/C=O)=CC(OC)=C1O
- S-adenosyl-L-methionine (MNXM1363767; chebi:59789), C15H23N6O5S, charge 1, SMILES C[S+](CC[C@H]([NH3+])C(=O)[O-])C[C@H]1O[C@@H](N2C=NC3=C2N=CN=C3N)[C@H](O)[C@@H]1O
- 5-Hydroxyconiferaldehyde (MNXM3506; chebi:31134), C10H10O4, charge 0, SMILES COC1=CC(/C=C/C=O)=CC(O)=C1O
EC numbers: 2.1.1.68 (caffeate O-methyltransferase)

The same reaction in each source database:
- KEGG R06576 (S-adenosyl-L-methionine:3,4-dihydroxy-trans-cinnamate 3-O-methyltransferase): 5-Hydroxyconiferaldehyde + S-Adenosyl-L-methionine <=> Sinapoyl aldehyde + S-Adenosyl-L-homocysteine
- MetaCyc RXN-1143: S-adenosyl-L-methionine + 5-hydroxy-coniferaldehyde => H+ + S-adenosyl-L-homocysteine + sinapaldehyde
- ModelSEED rxn04430 (S-adenosyl-L-methionine:3,4-dihydroxy-trans-cinnamate 3-O-methyltransferase; 3-O-methyltransferase; R06576; S-adenosyl-L-methionine:3,4-dihydroxy-trans-cinnamate): S-Adenosyl-L-methionine + 5-Hydroxyconiferaldehyde = S-Adenosyl-homocysteine + H+ + Sinapaldehyde
- ModelSEED rxn32745 (S-adenosyl-L-methionine:3,4-dihydroxy-trans-cinnamate 3-O-methyltransferase; 3-O-methyltransferase; S-adenosyl-L-methionine:3,4-dihydroxy-trans-cinnamate; rxn1076_r): S-Adenosyl-L-methionine + 5-Hydroxyconiferaldehyde = S-Adenosyl-homocysteine + H+ + Sinapaldehyde
